MNXR155020: reaction in the MetaNetX namespace

Reaction: propane-1,3-diamine + O2 = NH4(+) + H2O2 + 3 Aminopropanal
Not balanced or not checked.

The same reaction in each source database:
- BiGG CAO: Hydrogen peroxide + Ammonium + 3 Aminopropanal C3H8NO = O2 O2 + 1 3 Diaminopropane C3H12N2
